# ST3GAL3
Organism: Homo sapiens
Identifier: Q11203
Protein name: CMP-N-acetylneuraminate-beta-1,4-galactoside alpha-2,3-sialyltransferase

Regulation collected from pathway and interaction resources:
- AR (Androgen receptor) regulates transcription of ST3GAL3 [HTRIdb; PMID 20610535]
- MYC (Myc proto-oncogene protein) induces transcription of ST3GAL3 [SIGNOR, TRRUST, DoRothEA confidence D; PMID 22547830]
- TRIM28 (Transcription intermediary factor 1-beta) regulates transcription of ST3GAL3 [PAZAR; PMID 17542650]
- Binding partners, no direction known: ACTG1 [HPRD, SPIKE; PMID 16169070]; RPL8 [HPRD, SPIKE; PMID 16169070]; SCAMP2 [HPRD, SPIKE; PMID 16169070]; TTR [HPRD, SPIKE; PMID 16169070]; ZBTB5 [HPRD, SPIKE; PMID 16169070]

Intercellular roles and location: ecm, extracellular, intracellular, secreted, transmembrane, transmembrane predicted